POLR2E: innate immunity interactions
Curated in InnateDB. Organism: Homo sapiens.

- RNF2 (RING1B) physically associates with POLR2E (physical association). coimmunoprecipitation, epithelial cell, prostate gland, PMID 24457600